Reaction: 7,9,12-Decaketide intermediate 4 (MNXM10406) = 3,5,7,9,11,13,15,17,19-Nonaoxo-henicosanoyl-[acp] (MNXM733106)
Not balanced or not checked.
Compounds:
- 7,9,12-Decaketide intermediate 4 (MNXM10406; chebi:81679), C21H23O10S*, charge 0, SMILES [*]SC(=O)CC(=O)CC(=O)CC1(O)CC(=O)CC(=O)C1C(=O)CC(=O)CC(=O)CC(=O)CC
- 3,5,7,9,11,13,15,17,19-Nonaoxo-henicosanoyl-[acp] (MNXM733106; chebi:31096), C21H23O10S*, charge 0, SMILES [*]SC(=O)CC(=O)CC(=O)CC(=O)CC(=O)CC(=O)CC(=O)CC(=O)CC(=O)CC(=O)CC

The same reaction in each source database:
- KEGG: 3,5,7,9,11,13,15,17,19-Nonaoxo-henicosanoyl-[acp] <=> 7,9,12-Decaketide intermediate 4
- ModelSEED: 3,5,7,9,11,13,15,17,19-Nonaoxo-henicosanoyl-[acp] = 7,9,12-Decaketide intermediate 4

Names: R09261

Source identifiers: KEGG R09261, ModelSEED rxn16121
MetaNetX MNXR112696
